BioModels BIOMD0000000744: Hu2019 - Pancreatic cancer dynamics

Organism: Homo sapiens
Publication: PMID 30843136, doi:10.1007/s11538-019-00591-3
Annotated as: GO:0002418, EFO:0002618

The paper describes a model on the size of pancreatic tumour. Created by COPASI 4.25 (Build 207)
This model is described in the article: Modeling Pancreatic Cancer Dynamics with Immunotherapy Xiaochuan Hu, Guoyi Ke and Sophia R.-J. Jang Bulletin of Mathematical Biology (2019) 81:1885–1915
Abstract: We develop a mathematical model of pancreatic cancer that includes pancreatic cancer cells, pancreatic stellate cells, effector cells and tumor-promoting and tumor- suppressing cytokines to investigate the effects of immunotherapies on patient survival. The model is first validated using the survival data of two clinical trials. Local sen- sitivity analysis of the parameters indicates there exists a critical activation rate of pro-tumor cytokines beyond which the cancer can be eradicated if four adoptive trans- fers of immune cells are applied. Optimal control theory is explored as a potential tool for searching the best adoptive cellular immunotherapies. Combined immunother- apies between adoptive ex vivo expanded immune cells and TGF-β inhibition by siRNA treatments are investigated. This study concludes that mono-immunotherapy is unlikely to control the pancreatic cancer and combined immunotherapies between anti-TGF-β and adoptive transfers of immune cells can prolong patient survival. We show through numerical explorations that how these two types of immunotherapies are scheduled is important to survival. Applying TGF-β inhibition first followed by adoptive immune cell transfers can yield better survival outcomes.

Compartments: Pancreatic tumor (size 1) BTO:0000988, NCIT:C94498

Species
- x: initial 1e+09; NCIT:C12917; CL:0001064. PCC population
- y: initial 5.6e+06; NCIT:C107531; CL:0002410. PSC population
- z: initial 1.9e+08; NCIT:C12536; NCIT:C12542. effector cells: CTL and NK init. low: 1.3e8 median: 1.9e8 high: 2.56e8
- w: initial 50000; NCIT:C20464. conc. of tumor-promoting cytokine pg/ml
- v: initial 9.4; NCIT:C20464. conc. of tumor-suppressing cytokine pg/ml

Reactions
1. PCC growth: (nothing) => x
   rate = Pancreatic_tumor * PCC_growth_0(r1, x, b1)
   GO:0008283
2. PCC activation by PSC: (nothing) => x
   modifier: y (raises the rate)
   rate = Pancreatic_tumor * PCC_activation_by_PSC_0(beta1, y, x, b1)
   GO:0008283
3. PCC death: x => (nothing)
   modifiers: z (raises the rate), w (lowers the rate)
   rate = Pancreatic_tumor * PCC_death_0(delta1, x, z, m1, w)
   GO:0008219
4. PSC growth: (nothing) => y
   rate = Pancreatic_tumor * PSC_growth_0(r2, y, b2)
   GO:0008283
5. PSC activation by tp cytokine: (nothing) => y
   modifier: w (raises the rate)
   rate = Pancreatic_tumor * PSC_activation_by_tp_cytokine_0(beta2, w, k2, y, b2)
   GO:0008283
6. PSC death: y => (nothing)
   rate = Pancreatic_tumor * PSC_death_0(u2, y)
   GO:0008219
7. effector production: (nothing) => z
   modifiers: v (raises the rate), w (lowers the rate)
   rate = Pancreatic_tumor * effector_production_0(beta3, z, v, k3, m3, w)
   GO:0046651
8. effector prolif.: (nothing) => z
   rate = Pancreatic_tumor * effector_prolif_0(r3)
   GO:0046651
9. effector death: z => (nothing)
   rate = Pancreatic_tumor * effector_death_0(u3, z)
   GO:0008219
10. tp cytokine production: (nothing) => w
   modifiers: x (raises the rate), z (raises the rate)
   rate = Pancreatic_tumor * tp_production(beta4, x, z, k4)
   GO:0001816
11. tp decay: w => (nothing)
   rate = Pancreatic_tumor * tp_decay_0(u4, w)
   NCIT:C40678
12. tp stimulation by PSC: (nothing) => w
   modifiers: x (raises the rate), y (raises the rate), v
   rate = Pancreatic_tumor * tp_by_PSC(r4, x, y, m4, v)
   GO:0001816
13. ts production: (nothing) => v
   modifiers: x (raises the rate), z (raises the rate)
   rate = Pancreatic_tumor * ts_production_0(beta5, x, z, k5)
   GO:0001816
14. ts decay: v => (nothing)
   rate = Pancreatic_tumor * ts_decay_0(u5, v)
   NCIT:C40678

Functions
- PCC_growth_0(r1, x, b1) = r1 * x * (1 - x * b1)
- PCC_death_0(delta1, x, z, m1, w) = delta1 * x * z / (m1 + w)
- PCC_activation_by_PSC_0(beta1, y, x, b1) = beta1 * y * x * (1 - x * b1)
- PSC_growth_0(r2, y, b2) = r2 * y * (1 - b2 * y)
- PSC_activation_by_tp_cytokine_0(beta2, w, k2, y, b2) = beta2 * w / (k2 + w) * y * (1 - b2 * y)
- PSC_death_0(u2, y) = u2 * y
- effector_production_0(beta3, z, v, k3, m3, w) = beta3 * z * v / ((k3 + v) * (m3 + w))
- effector_death_0(u3, z) = u3 * z
- effector_prolif_0(r3) = r3
- tp_production(beta4, x, z, k4) = beta4 * x * z / (k4 + x)
- tp_decay_0(u4, w) = u4 * w
- tp_by_PSC(r4, x, y, m4, v) = r4 * x * y / (m4 + v)
- ts_production_0(beta5, x, z, k5) = beta5 * x * z / (k5 + x)
- ts_decay_0(u5, v) = u5 * v

Parameters
r1 = 0.0195 1/d; b1 = 1.02e-11 1; beta1 = 3.48212e-12 1/d; m1 = 1e+08 1; delta1 = 0.96 1/d; r2 = 0.00195 1/d; beta2 = 0.125 1/d; k2 = 5.6e+10 1; b2 = 1.7857e-09 1; u2 = 0.015 1/d; beta3 = 124.5 1/d; k3 = 2e+10 1
m3 = 1e+06 1; r3 = 3500 1/d; u3 = 0.02 1/d; beta4 = 5.85 1/d; k4 = 1e+06 1; u4 = 0.034 1/d; r4 = 12500 1/d; m4 = 8.9e+10 1; beta5 = 7.3 1/d; k5 = 1e+06 1; u5 = 0.034 1/d